SYK (spleen associated tyrosine kinase)
Homo sapiens, PhosphoSitePlus kinase-substrate dataset

Notation: residue and position, then seven residues on each side, with modifiable residues in lower case

Substrates (31):
- PRDX2 (peroxiredoxin 2): Y193 NVDDskEyFskHN__ in 1-cysPrx_C (in vivo and in vitro)
- CFTR (CF transmembrane conductance regulator): Y512 NIIFGVsyDEyRYRS in ABC_tran (in vivo and in vitro)
- CBL (Cbl proto-oncogene): Y700 EGEEDtEyMtPssRP (in vivo); Y774 sENEDDGyDVPKPPV (in vivo); Y731 QQIDSCTyEAMyNIQ (in vivo)
- BLNK (B cell linker): Y96 EENADDSyEPPPVEQ (in vivo and in vitro); Y84 EHSDSEMyVMPAEEN (in vivo and in vitro); Y178 LLEDEADyVVPVEDN (in vivo and in vitro); Y72 SDDFDSDyENPDEHS (in vivo and in vitro); Y189 VEDNDENyIHPtESS (in vitro)
- RHBG (Rh family B glycoprotein): Y429 SPPDSQHyEDQVHWQ (in vitro)
- GCSAM (germinal center associated signaling and motility): Y106 sGNsAEEyyENVPCk in HGAL (in vitro); Y86 tysEELCytLINHRV in HGAL (in vitro); Y128 LGGTEtEySLLHMPS in HGAL (in vivo and in vitro); Y107 GNsAEEyyENVPCkA in HGAL (in vivo and in vitro); Y80 QDNVDQtysEELCyt in HGAL (in vitro)
- BTK (Bruton tyrosine kinase): Y551 RYVLDDEytsSVGSk in PK_Tyr_Ser-Thr (in vitro)
- STAT1 (signal transducer and activator of transcription 1): Y701 DGPkGtGyIktELIs (in vivo)
- FCGR2C (Fc gamma receptor IIc (gene/pseudogene)): Y310 tDDDKNIyLTLPPND (in vitro); Y287 PEETNNDyETADGGy (in vitro)
- STING1 (stimulator of interferon response cGAMP interactor 1): Y240 AGIKDRVysNSIyEL in TMEM173 (in vivo)
- DUSP3 (dual specificity phosphatase 3): Y138 SPTLVIAyLMMRQKM in DSPc (in vivo and in vitro); Y38 NEVTPRIyVGNASVA in DSPc (in vivo and in vitro)
- SNCA (synuclein alpha): Y133 EMPsEEGyQDyEPEA (in vivo and in vitro); Y136 sEEGyQDyEPEA___ (in vivo and in vitro); Y125 VDPDNEAyEMPsEEG in Synuclein (in vivo and in vitro)
- FCGR2A (Fc gamma receptor IIa): Y304 tDDDKNIyLTLPPND (in vitro); Y281 LEEtNNDyEtADGGy (in vitro)
- PLCG1 (phospholipase C gamma 1): Y771 IGtAEPdyGALyEGR (in vitro); Y783 EGRNPGFyVEANPMP (in vitro)
- DEPTOR (DEP domain containing MTOR interacting protein): Y289 ssCGssGyFsssPtL (in vivo)
- CTTN (cortactin): Y421 rLPssPVyEDAAsFK (in vivo)
- HCLS1 (hematopoietic cell-specific Lyn substrate 1): Y378 EPEPENDyEDVEEMD (in vivo and in vitro); Y397 EDEPEGDyEEVLEPE (in vivo and in vitro)
- LAT2 (linker for activation of T cells family member 2): Y233 EEDGEPDyVNGEVAA in LAT2 (in vivo); Y193 EDEEsEDyQNsAsIH in LAT2 (in vivo); Y136 EDDDANsyENVLICK in LAT2 (in vivo)
- SLC4A1 (solute carrier family 4 member 1 (Diego blood group)): Y904 EEEGRDEyDEVAMPV (in vitro); Y21 ENLEQEEyEDPDIPE (in vivo and in vitro); Y8 MEELQDDyEDMMEEN (in vivo and in vitro); Y359 AKPDssFyKGLDLNG (in vitro)
- PLCG2 (phospholipase C gamma 2): Y759 LyDVsRMyVDPsEIN (in vitro)
- IKZF1 (IKAROS family zinc finger 1): S361 LAEGtPRsNHsAQDs (in vivo); S364 GtPRsNHsAQDsAVE (in vivo)
- LAX1 (lymphocyte transmembrane adaptor 1): Y268 SSQISNDyVNMTGLD in LAX (in vivo); Y294 AFQCCRDyENVPAAD in LAX (in vivo); Y373 SNEDSSDyENVLTAK in LAX (in vivo); Y193 SSEDSHDyVNVPTAE in LAX (in vivo)
- LCP2 (lymphocyte cytosolic protein 2): Y113 ssFEEDDyESPNDDQ (in vivo); Y128 DGEDDGDyEsPNEEE (in vivo)
- PTPN11 (protein tyrosine phosphatase non-receptor type 11): Y542 sKRkGHEytNIKysL (in vivo)
- ARHGDIB (Rho GDP dissociation inhibitor beta): Y24 ELdskLNykPPPQks in Rho_GDI (in vivo)
- SYK (spleen associated tyrosine kinase): Y352 tEVyEsPyADPEEIR (in vitro); Y348 LPMDtEVyEsPyADP (in vitro); Y525 ALRADENyykAQtHG in PK_Tyr_Ser-Thr (in vivo and in vitro); Y526 LRADENyykAQtHGK in PK_Tyr_Ser-Thr (in vivo and in vitro)
- STAT5A (signal transducer and activator of transcription 5A): Y694 LAkAVDGyVkPQIkQ (in vivo)
- DOCK2 (dedicator of cytokinesis 2): Y224 SsPTHsLyVFVRNFV in DOCK_N (in vivo); Y122 LQVQSMMyDLMEWRS in DOCK_N (in vivo); Y985 DLIGKNVyPGDWMAM (in vivo); Y1405 VkNAPGQyIQCFTVQ in DHR-2_Lobe_B (in vivo)
- PIP5K1B (phosphatidylinositol-4-phosphate 5-kinase type 1 beta): Y105 FGIKPDDyLYSICSE (in vivo)
- MAPT (microtubule associated protein tau): Y18 MEDHAGTyGLGDRKD (in vivo and in vitro)
- SHC1 (SHC adaptor protein 1): Y317 ELFDDPSyVNVQNLD (in vitro); Y239 EEPPDHQyyNDFPGK (in vivo and in vitro); Y240 EPPDHQyyNDFPGKE (in vivo and in vitro)
